Organism: Clostridium botulinum A str. ATCC 3502
Source: RegPrecise 3
Regulator type: Transcription factor
Regulation mode: repressor
Size: 15 genes in 8 operons
Method: comparative genomics reconstruction; positions are relative to the first gene's start codon

Regulated operons:
Operon butA
  Site: ATGTTAATTAATTAACAT at -51 (score 5.5)
  butA (CBO2217): 2,3-butanediol dehydrogenase (EC 1.1.1.4)
Operon bdh
  Site: TAGTTATTATTTTATCAT at -261 (score 4.8)
  bdh (CBO1643): NADPH-dependent butanol dehydrogenase (EC 1.1.1.-) / Butyraldehyde dehydrogenase
Operon crt-hbd-thl-bcd-etfB-etfA
  Sites: TAGATAAATTTTTATCAT at -136 (score 5); TTGTTAAAATAATAGCTA at -93 (score 4.8)
  crt (CBO3202): 3-hydroxybutyryl-CoA dehydratase (EC 4.2.1.55)
  hbd (CBO3201): 3-hydroxybutyryl-CoA dehydrogenase (EC 1.1.1.157)
  thl (CBO3200): 3-ketoacyl-CoA thiolase (EC 2.3.1.16) @ Acetyl-CoA acetyltransferase (EC 2.3.1.9)
  bcd (CBO3199): Butyryl-CoA dehydrogenase (EC 1.3.99.2)
  etfB (CBO3198): Electron transfer flavoprotein, beta subunit
  etfA (CBO3197): Electron transfer flavoprotein, alpha subunit
Operon adhA
  Sites: TTGTTAAAAAATTATTAA at -236 (score 5); TTGTTAAAAAAATAACTA at -87 (score 5.4)
  adhA (CBO1438): Alcohol dehydrogenase (EC 1.1.1.1), Fe-dependent
Operon adhE
  Sites: ATGATAAATATTTAACAA at -178 (score 5.7); TTGTTAAATAAATAACAA at -121 (score 5.8)
  adhE (CBO0345): Alcohol dehydrogenase (EC 1.1.1.1), Fe-dependent; Acetaldehyde dehydrogenase (EC 1.2.1.10)
Operon COG1115-noxE-PF04143
  Site: TTGAGAGAAAATTAACAA at -144 (score 5)
  COG1115 (CBO1579): Putative amino-acid transport protein
  noxE (CBO1580): NADH oxidase (EC 1.6.99.3)
  PF04143 (CBO1581): Protein of unknown function DUF395, YeeE/YedE
Operon ldh
  Site: ATGTTAATTAATTAACTA at -161 (score 5.3)
  ldh (CBO1519): L-lactate dehydrogenase (EC 1.1.1.27)
Operon maeB
  Site: TTGTTAATAATATAACAA at -145 (score 5.7)
  maeB (CBO0246): NAD-dependent malic enzyme (EC 1.1.1.38)

Regulon: Rex regulon
Biological process: Energy metabolism
Effector: NADH
Regulator family: Rex
Regulator locus tag: CBO3306
Regulog: Rex - Clostridia-1
